Cholestasis, Pathology
Key event 357, AOP-Wiki

Level of organisation: Individual
Component: object cholestasis (D002779), action occurrence
Upstream events: Activation of specific nuclear receptors, Transcriptional change; Increase, Inflammation; Peptide Oxidation

Part of:
- Cholestatic Liver Injury induced by Inhibition of the Bile Salt Export Pump (ABCB11) (AOP 27, as adverse outcome)